A compound

## Properties
* Formula: C13H27N3O8
* Exact mass: 353.1798
* Mol weight: 353.3688

Name of this compound: Fortimicin AO
KEGG compound C17972

## Cross-references
* PubChem: 96024192
* ChEBI: 81423
* NIKKAJI: J475.239B
